Candidate Homo sapiens genes, from OCR of the figure and alias matching: HMGB1

Caption: Schematic of nicotinamide riboside/NAD/SIRT1 pathway in sepsis. Sepsis induces ROS production and inhibits NAD+/SIRT1 signaling, leading to HMGB1 release, apoptosis and inflammation, which contribute to organ injury. Nicotinamide riboside is converted to NAD+ and subsequently activates SIRT1 signaling. Activation of SIRT1 inhibits ROS production and HMGB1 release thereby attenuating apoptosis and inflammation, and finally protecting against organ injury in sepsis. EX527 inhibits SIRT1 activation and reverses the protective effects of nicotinamide riboside on septic organ injury.
Paper: Administration of nicotinamide riboside prevents oxidative stress and organ injury in sepsis. Guangliang Hong, et al. Free Radic Biol Med. 2018 Aug 1;123:125-137. PMC6236680, Fig. 9
Pathway figure: Schematic of nicotinamide riboside/NAD/SIRT1 pathway in sepsis
